Caption: Canonical non-shivering thermogenesis. In response to cold exposure and overeating, norepinephrine (NE) binds to β3-adrenoceptor (β3-AR), initiating adenosine cyclase-cAMP-protein kinase A (AC-cAMP-PKA) pathway. Subsequently the hormone-sensitive lipase (HSL) on the surface of lipid droplets is phosphorylated and the triglycerides translate into free-fatty-acid (FFA) after hydrolysis, which activates uncoupling protein 1 (UCP1) that inhibited by ATP, as a substrate for the following β-oxidation in the mitochondrial matrix. Additionally, interorgan communication provides more available substrates and fuels from exogenous sources, such as glucose, oxygen, FFA, acylcarnitine, metabolites, which come from the circulation, WAT, liver, and gut microbiome. Figure created using BioRender (https://biorender.com/).
Paper: Recruitment of Thermogenic Fat: Trigger of Fat Burning. Zhihan Wang, et al. Front Endocrinol (Lausanne). 2021;12:696505. PMC8341719, F1
Pathway figure: Recruitment of Thermogenic Fat: Trigger of Fat Burning
